GRM7 (glutamate receptor, metabotropic 7)
Signalling relations curated in SPIKE. Organism: Homo sapiens.

- Member of: GLUTAMATE receptors (family)